Pathway: proteasomal Pup-dependent pathway
Organism: Actinosynnema mirum (strain ATCC 29888 / DSM 43827 / JCM 3225 / NBRC 14064 / NCIMB 13271 / NRRL B-12336 / IMRU 3971 / 101)

Class: Protein degradation

Member: Proteasome-associated ATPase, gene arc (Amir_2231), UniProt C6WIC8
  Function: ATPase which is responsible for recognizing, binding, unfolding and translocation of pupylated proteins into the bacterial 20S proteasome core particle. May be essential for opening the gate of the 20S proteasome via an interaction with its C-terminus, thereby allowing substrate entry and access to the site of proteolysis. Thus, the C-termini of the proteasomal ATPase may function like a 'key in a lock' to induce gate opening and therefore regulate proteolysis.
  Evidence for the pathway: by sequence model
Member: Pup--protein ligase, gene pafA (Amir_2247), UniProt C6WIE4, EC 6.3.1.19
  ATP + [prokaryotic ubiquitin-like protein]-L-glutamate + [protein]-L-lysine = ADP + phosphate + N(6)-([prokaryotic ubiquitin-like protein]-gamma-L-glutamyl)-[protein]-L-lysine.
  Evidence for the pathway: by sequence model
Member: Proteasome subunit alpha, gene prcA (Amir_2242), UniProt C6WID9
  Regulation: The formation of the proteasomal ATPase ARC-20S proteasome complex, likely via the docking of the C-termini of ARC into the intersubunit pockets in the alpha-rings, may trigger opening of the gate for substrate entry. Interconversion between the open-gate and close-gate conformations leads to a dynamic regulation of the 20S proteasome proteolysis activity.
  Location: Cytoplasm
  Function: Component of the proteasome core, a large protease complex with broad specificity involved in protein degradation.
  Evidence for the pathway: by sequence model
Member: Proteasome subunit beta, gene prcB (Amir_2241), UniProt C6WID8, EC 3.4.25.1
  Cleavage of peptide bonds with very broad specificity.
  Regulation: The formation of the proteasomal ATPase ARC-20S proteasome complex, likely via the docking of the C-termini of ARC into the intersubunit pockets in the alpha-rings, may trigger opening of the gate for substrate entry. Interconversion between the open-gate and close-gate conformations leads to a dynamic regulation of the 20S proteasome proteolysis activity.
  Location: Cytoplasm
  Function: Component of the proteasome core, a large protease complex with broad specificity involved in protein degradation.
  Evidence for the pathway: by sequence model
